Organism: Geobacter sulfurreducens PCA
Source: RegPrecise 3
Regulator type: RNA regulatory element
Size: 7 genes in 1 operons
Method: comparative genomics reconstruction; positions are relative to the first gene's start codon

Regulated operons:
Operon moaE-tupB-tupA-tupC-moeA-moaC-moaB
  Element: TATTTTGTTATCTCC... at -190 (score 71.3)
  moaE (GSU2699): Molybdenum cofactor biosynthesis protein MoaE
  tupB (GSU2700): ABC-type tungstate transport system, periplasmic binding protein
  tupA (GSU2701): ABC-type tungstate transport system, permease protein
  tupC (GSU2702): ABC-type tungstate transport system, ATP-binding protein
  moeA (GSU2703): Molybdopterin biosynthesis protein MoeA
  moaC (GSU2704): Molybdenum cofactor biosynthesis protein MoaC
  moaB (GSU2705): Molybdenum cofactor biosynthesis protein MoaB

Regulon: MOCO_RNA_motif regulon
Biological process: Molybdopterin biosynthesis; Tungsten homeostasis; Molybdenum homeostasis
Effector: Molybdenum
Regulator family: RF01055
Regulog: MOCO_RNA_motif - Desulfuromonadales
